MNXR202841: reaction in the MetaNetX namespace

Reaction: CMP (MNXM1103302) + a ganglioside GM3 (MNXM114649) + H(+) (MNXM1) = CMP-N-acetyl-beta-neuraminate (MNXM1103953) + a beta-D-galactosyl-(1->4)-beta-D-glucosyl-(1<->1)-ceramide (MNXM732110)
Mass and charge balanced.
Compounds:
- CMP (MNXM1103302; chebi:60377), C9H12N3O8P, charge -2, SMILES NC1=NC(=O)N([C@@H]2O[C@H](COP(=O)([O-])[O-])[C@@H](O)[C@H]2O)C=C1
- a ganglioside GM3 (MNXM114649; chebi:79210), C27H43N2O21*2, charge -1, SMILES [*]C(=O)N[C@@H](CO[C@@H]1O[C@H](CO)[C@@H](O[C@@H]2O[C@H](CO)[C@H](O)[C@H](O[C@]3(C(=O)[O-])C[C@H](O)[C@@H](NC(C)=O)[C@H]([C@H](O)[C@H](O)CO)O3)[C@H]2O)[C@H](O)[C@H]1O)[C@@H]([*])O
- H(+) (MNXM1; mnx:PROTON), H, charge 1, SMILES [H+]
- CMP-N-acetyl-beta-neuraminate (MNXM1103953; chebi:57812), C20H29N4O16P, charge -2, SMILES CC(=O)N[C@H]1[C@H]([C@H](O)[C@H](O)CO)O[C@](OP(=O)([O-])OC[C@H]2O[C@@H](N3C=CC(N)=NC3=O)[C@H](O)[C@@H]2O)(C(=O)[O-])C[C@@H]1O
- a beta-D-galactosyl-(1->4)-beta-D-glucosyl-(1<->1)-ceramide (MNXM732110; chebi:79208), C16H27NO13*2, charge 0, SMILES [*]C(=O)N[C@@H](CO[C@@H]1O[C@H](CO)[C@@H](O[C@@H]2O[C@H](CO)[C@H](O)[C@H](O)[C@H]2O)[C@H](O)[C@H]1O)[C@@H]([*])O

The same reaction in each source database:
- Rhea 78467: a beta-D-galactosyl-(1->4)-beta-D-glucosyl-(1<->1)-ceramide + CMP-N-acetyl-beta-neuraminate = a ganglioside GM3 + CMP + H(+)
